Reaction: Lipids c [side 1] = Lipids c [side 2]
Mass and charge balanced. Transport between compartments.
Compounds:
- Lipids c (MNXM1093299; biggM:lipids)

The same reaction in each source database:
- BiGG: Lipids c [model boundary] = Lipids c [cytosol]

Names: DM lipids

Source identifiers: BiGG DM_lipids_c
MetaNetX MNXR155934
